Integrative machine learning analysis of multiple gene expression profiles in cervical cancer
Integrative machine learning analysis of multiple gene expression profiles in cervical cancer. Mei Sze Tan, et al. PeerJ. 2018;6:e5285. PMC6064203, F3

. Pathway network of the upregulated genes.

Automatic matches of the figure's words to Homo sapiens gene names (unchecked): RPLP2, PEG3, TNFRSF25, BTD, NME2
